MNXR157605: Galactolipid galactosyltransferase(20:5(5Z,8Z,11Z,14Z,17Z)/16:1(9Z))

Reaction: Digalactosyl-diacylglycerol(20:5(5Z,8Z,11Z,14Z,17Z)/16:1(9Z)) (MNXM1092845) + 1,2-Diacyl-sn-glycerol (1-(9Z)-octadecenoyl,2-hexadecanoyl, 18:1(9Z)/16:0) (MNXM146745) = 1,2-Diacyl-3-O-galactosyl-sn-glycerol(20:5(5Z,8Z,11Z,14Z,17Z)/16:1(9Z)) (MNXM1093378) + Monogalactosyldiacylglycerol (1-(9Z)-octadecenoyl,2-hexadecanoyl, 18:1(9Z)/16:0) (MNXM146593)
Not balanced or not checked.
Compounds:
- Digalactosyl-diacylglycerol(20:5(5Z,8Z,11Z,14Z,17Z)/16:1(9Z)) (MNXM1092845; biggM:dgdg205n31619Z)
- 1,2-Diacyl-sn-glycerol (1-(9Z)-octadecenoyl,2-hexadecanoyl, 18:1(9Z)/16:0) (MNXM146745; biggM:12dgr1819Z160)
- 1,2-Diacyl-3-O-galactosyl-sn-glycerol(20:5(5Z,8Z,11Z,14Z,17Z)/16:1(9Z)) (MNXM1093378; biggM:mgdg205n31619Z)
- Monogalactosyldiacylglycerol (1-(9Z)-octadecenoyl,2-hexadecanoyl, 18:1(9Z)/16:0) (MNXM146593; biggM:mgdg1819Z160)

The same reaction in each source database:
- BiGG GGGT_EPA_HDE_5_h (Galactolipid galactosyltransferase(20:5(5Z,8Z,11Z,14Z,17Z)/16:1(9Z))): 1,2-Diacyl-sn-glycerol (1-(9Z)-octadecenoyl,2-hexadecanoyl, 18:1(9Z)/16:0) + Digalactosyl-diacylglycerol(20:5(5Z,8Z,11Z,14Z,17Z)/16:1(9Z)) = Monogalactosyldiacylglycerol (1-(9Z)-octadecenoyl,2-hexadecanoyl, 18:1(9Z)/16:0) + 1,2-Diacyl-3-O-galactosyl-sn-glycerol(20:5(5Z,8Z,11Z,14Z,17Z)/16:1(9Z))
